RHEA:28226: 5-epiaristolochene 1,3-dihydroxylase

Enzyme classification: EC 1.14.14.149, 5-epiaristolochene 1,3-dihydroxylase
Equation: (+)-5-epi-aristolochene + 2 reduced [NADPH--hemoprotein reductase] + 2 O2 = capsidiol + 2 oxidized [NADPH--hemoprotein reductase] + 2 H2O + 2 H(+)
Participants:
- (+)-5-epi-aristolochene: CHEBI:23925; formula C15H24, charge 0; SMILES C=C(C)[C@@H]1CC=C2CCC[C@@H](C)[C@@]2(C)C1
- 2 x reduced [NADPH--hemoprotein reductase]: GENERIC:11964; reactive part FMNH2 (CHEBI:57618)
- 2 x O2 [dioxygen]: CHEBI:15379; formula O2, charge 0; SMILES O=O
- capsidiol: CHEBI:28283; formula C15H24O2, charge 0; SMILES C=C(C)[C@@H]1CC=C2[C@H](O)C[C@@H](O)[C@@H](C)[C@@]2(C)C1
- 2 x oxidized [NADPH--hemoprotein reductase]: GENERIC:11965; reactive part FMN (CHEBI:58210)
- 2 x H2O [water]: CHEBI:15377; formula H2O, charge 0; SMILES O
- 2 x H(+) [hydron]: CHEBI:15378; formula H, charge 1; SMILES [H+]
Reaction SMILES (left to right): C=C(C)[C@@H]1CC=C2CCC[C@@H](C)[C@@]2(C)C1.CC1=C(C)C=C2C(=C1)NC1=C(NC(=O)NC1=O)N2C[C@H](O)[C@H](O)[C@H](O)COP(=O)([O-])[O-].CC1=C(C)C=C2C(=C1)NC1=C(NC(=O)NC1=O)N2C[C@H](O)[C@H](O)[C@H](O)COP(=O)([O-])[O-].O=O.O=O>>C=C(C)[C@@H]1CC=C2[C@H](O)C[C@@H](O)[C@@H](C)[C@@]2(C)C1.CC1=C(C)C=C2C(=C1)/N=C1/C(=O)[N-]C(=O)N=C1N2C[C@H](O)[C@H](O)[C@H](O)COP(=O)([O-])[O-].CC1=C(C)C=C2C(=C1)/N=C1/C(=O)[N-]C(=O)N=C1N2C[C@H](O)[C@H](O)[C@H](O)COP(=O)([O-])[O-].[H]O[H].[H]O[H].[H+].[H+]
Status: approved, chemically balanced.
Gene Ontology function: GO:0102170 5-epi-aristolochene-1,3-dihydroxylase activity
Cross-references: MetaCyc RXN-11908; KEGG R09573

Enzymes curated in Swiss-Prot (1 proteins, 1 organisms):
- Nicotiana tabacum (Common tobacco): CYP71D20, 5-epiaristolochene 1,3-dihydroxylase (Q94FM7; experimental; PMID:12504906, PMID:15522862, PMID:17715131)

Literature: PMID:12504906, PMID:11556809, PMID:17715131, PMID:15522862
